Basal body;Cytosol;Nucleoplasm
Organism: Homo sapiens
Source: HPA subcellular, additional location

Members (3):
CCDC13, GPR83, SCAPER